A biosynthetic gene cluster
Organism: Streptomyces leeuwenhoekii (NCBI taxon 1437453)
Biosynthetic class: PKS
Locus: LN831790.1, positions 1211049-1289829
Annotation: completeness unknown, quality questionable.

Genes, in cluster order
cxmJ (CQR60473.1; 168 aa, + strand): RifJ homologue, AminoDHQ dehydratase, AHBA biosynthesis
cxmZ (CQR60474.1; 246 aa, - strand): Transcriptional regulator, atypical response regulator. predicted role: regulatory
cxmY (CQR60475.1; 433 aa, + strand): LuxR Family Transcriptional Regulator, possible activator; no Rif homologue. predicted role: regulatory
cxmR2 (CQR60476.1; 53 aa, - strand): RifR homologue; Type II thioesterase, probably non-functional
cxmR (CQR60477.1; 85 aa, - strand): RifR homologue; Type II thioesterase, probably non-functional. predicted role: biosynthetic, additional; domain order Thioesterase
cxm24 (CQR60478.1; 355 aa, + strand): Methyltransferase SAM-dependent; not homolog to rifamycin Orf14. predicted role: biosynthetic, additional
cxm23 (CQR60479.1; 418 aa, + strand): Rif-orf5 homologue; Cytochrome P450. predicted role: biosynthetic, additional; domains p450
cxm22 (CQR60480.1; 393 aa, + strand): Rif-orf4 homologue; Cytochrome P450. predicted role: biosynthetic, additional; domains p450
cxm21 (CQR60481.1; 63 aa, + strand): Ferredoxin 4Fe-4S single cluster domain; no Rif homologue. predicted role: other
cxm20 (CQR60482.1; 402 aa, - strand): Rif-orf20 homologue; O-Acyltransferase
cxm19 (CQR60483.1; 533 aa, + strand): Rif-orf19 homologue. FDA dependent-monooxygenase; Naphthalene ring formation; 3-(3-hydroxy-phenyl)propionate/3-hydroxycinnamic acid hydroxylase. predicted role: biosynthetic, additional
cxm18 (CQR60484.1; 295 aa, + strand): Rif-orf11 homologue, Flavin-dependent oxidoreductase. predicted role: biosynthetic, additional
cxmN (CQR60485.1; 307 aa, - strand): RifN homologue, kanosamine kinase, AHBA biosynthesis. predicted role: other
cxmM (CQR60486.1; 232 aa, - strand): RifM homologue, phosphoglycolate phosphatase, AHBA biosynthesis. predicted role: biosynthetic, additional
cxmL (CQR60487.1; 358 aa, - strand): RifL homologue, oxidoreductase, AHBA biosynthesis. predicted role: biosynthetic, additional
cxmK (CQR60488.1; 386 aa, - strand): RifK homologue, 3-amino-5-hydroxy benzoic acid (AHBA) synthase. predicted role: biosynthetic, additional; domain order Aminotran_1_2
cxmI (CQR60489.1; 268 aa, - strand): RifI homologue, Aminoquinate dehydrogenase, AHBA biosynthesis. predicted role: biosynthetic, additional; domains ThiF
cxmH (CQR60490.1; 406 aa, - strand): RifH homologue, AminoDAHP synthase, AHBA biosynthesis
cxmG (CQR60491.1; 368 aa, - strand): RifG homologue, AminoDHQ synthase, AHBA biosynthesis. predicted role: biosynthetic, additional; domains DHQ_synthase
cxmF (CQR60492.1; 269 aa, - strand): RifF homologue, amide synthase, release of polyketide from PKS and ciclysation
cxmE (CQR60493.1; 3488 aa, - strand): Polyketide synthase, type I, modules: 9 and 10. predicted role: biosynthetic; domain order PKS_Docking_Nterm - PKS_KS(Modular-KS) - PKS_AT - PKS_DH - PKS_KR - ACP - PKS_KS(Modular-KS) - PKS_AT - PKS_DH - PKS_KR - PKS_PP
cxmD (CQR60494.1; 1773 aa, - strand): Polyketide synthase, type I, module 8. predicted role: biosynthetic; domain order PKS_Docking_Nterm - PKS_KS(Modular-KS) - PKS_AT - PKS_DH - PKS_KR - ACP - PKS_Docking_Cterm
cxmC (CQR60495.1; 1820 aa, - strand): Polyketide synthase, type I, module 7. predicted role: biosynthetic; domain order PKS_KS(Modular-KS) - PKS_AT - PKS_DH - PKS_KR - ACP - PKS_Docking_Cterm
cxmB (CQR60496.1; 5363 aa, - strand): Polyketide synthase, type I, modules: 4, 5 and 6. predicted role: biosynthetic; domain order PKS_KS(Modular-KS) - PKS_AT - PKS_DH - PKS_KR - PKS_PP - PKS_KS(Modular-KS) - PKS_AT - PKS_DH - PKS_KR - ACP - PKS_KS(Modular-KS) - PKS_AT - PKS_DH - PKS_KR - PKS_PP - PKS_PP - PKS_Docking_Cterm
cxmA (CQR60497.1; 5616 aa, - strand): Polyketide synthase, type I, modules: loading, 1, 2 and 3. predicted role: biosynthetic; domain order CAL_domain - PKS_KR - ACP - PKS_KS(Modular-KS) - PKS_AT - PKS_DH - PKS_KR - PKS_PP - PKS_KS(Modular-KS) - PKS_AT - PKS_DH - ACP - PKS_KS(Modular-KS) - PKS_AT - PKS_KR - PKS_PP - PKS_Docking_Cterm
cxm4 (CQR60498.1; 397 aa, - strand): Rif-orf0(cero) homologue, Cytochrome P450. predicted role: biosynthetic, additional; domains p450
cxmT (CQR60499.1; 323 aa, - strand): RifT homologue; NAD-dependent oxydoreductase. predicted role: biosynthetic, additional
cxmS (CQR60500.1; 327 aa, - strand): RifS homologue; NAD-dependent oxydoreductase. predicted role: biosynthetic, additional
sle_10390__cxm1 (CQR60501.1; 138 aa, - strand): Hypothetical Protein

References: PMID 26092459

This cluster makes chaxamycin A, chaxamycin B, chaxamycin C, chaxamycin D (MIBiG BGC0001287).

Compounds
chaxamycin A: C35H45NO10, 639.3043 Da; SMILES C[C@H]1\C=C\C=C/C(=O)NC2=C(C)C(=O)C3=C(C(O)=C(C)C(O)=C3C2=O)C(=O)\C(C)=C\[C@H](C)[C@H](O)[C@@H](C)[C@@H](O)[C@H](C)[C@H](O)[C@H](C)[C@H]1O; bioactivity: antibacterial, cytotoxic; database ids npatlas:NPA015733, pubchem:53344650
chaxamycin B: C35H45NO9, 623.3094 Da; SMILES C[C@H]1\C=C\C=C/C(=O)NC2=C(C)C(=O)C3=C(C(O)=C(C)C=C3C2=O)C(=O)\C(C)=C\[C@H](C)[C@H](O)[C@@H](C)[C@@H](O)[C@H](C)[C@H](O)[C@H](C)[C@H]1O; bioactivity: antibacterial, cytotoxic; database ids npatlas:NPA0253, pubchem:53344651
chaxamycin C: C35H45NO11, 655.2993 Da; SMILES C[C@H]1\C=C\C=C/C(=O)NC2=C(C)C(=O)C3=C(C(O)=C(C)C(O)=C3C2=O)C(=O)\C(C)=C\[C@H](CO)[C@H](O)[C@@H](C)[C@@H](O)[C@H](C)[C@H](O)[C@H](C)[C@H]1O; bioactivity: antibacterial, cytotoxic; database ids npatlas:NPA013936, pubchem:53344652
chaxamycin D: C36H45NO12, 683.2942 Da; SMILES C[C@@H]1\C=C\C=C/C(=O)NC2=C(C)C(=O)C3=C4[C@H](O)[C@@](C)(OC4=C(C)C(O)=C3C2=O)O\C=C\[C@@H](O)[C@H](C)[C@H](OC(C)=O)[C@@H](C)[C@@H](O)[C@@H](C)[C@@H]1O; bioactivity: antibacterial, cytotoxic; database ids npatlas:NPA07450, pubchem:53344649